Standard of care for bladder cancer
Emerging intravesical therapies for the management of bacillus Calmette-Guérin (BCG)-unresponsive non-muscle-invasive bladder cancer: Charting a path forward. Ali Cyrus Chehroudi, et al. Can Urol Assoc J. 2020 Jun;14(6):204-213. PMC7654668, F1

Overview of standard of care for bladder cancer. *All evaluations should comprise of cystoscopy, urine cytology, and random bladder biopsies for CIS. Papillary disease at 3 months requires resection. Any recurrence while on BCG with muscle-invasive disease is managed according to the MIBC pathway. BCG: bacillus Calmette-Guérin; CIS: carcinoma in situ; MIBC: muscle-invasive bladder cancer; NMIBC: non-muscle-invasive bladder cancer.
